Organism: Dictyostelium discoideum (Social amoeba)

Sub-pathway: phosphatidylethanolamine from ethanolamine
Step 1 of 3: Probable ethanolamine kinase A, gene etnkA, UniProt Q869T9, EC 2.7.1.82
  ethanolamine + ATP = phosphoethanolamine + ADP + H(+) [RHEA:13069]
  Location: Cytoplasm
Step 1 of 3: Probable ethanolamine kinase B, gene etnkB, UniProt Q554D8, EC 2.7.1.82
  ethanolamine + ATP = phosphoethanolamine + ADP + H(+) [RHEA:13069]
  Location: Cytoplasm
Step 2 of 3: Ethanolamine-phosphate cytidylyltransferase, gene pctA, UniProt Q55BZ4, EC 2.7.7.14
  phosphoethanolamine + CTP + H(+) => CDP-ethanolamine + diphosphate [RHEA:24592]
  Function: Ethanolamine-phosphate cytidylyltransferase that catalyzes the second step in the synthesis of phosphatidylethanolamine (PE) from ethanolamine via the CDP-ethanolamine pathway.
  Evidence for the pathway: by similarity

Pathway: phosphatidylethanolamine biosynthesis (phospholipid metabolism) in Dictyostelium discoideum (Social amoeba).
